coumarin
organism not stated, Comparative Toxicogenomics Database, MeSH C030123

Coumarin results in decreased activity of protein:
- CYP2A6 (PMID 16945988)

Interactions in context:
- alpha-nicotyrine inhibits the reaction [CYP2A13 protein results in increased hydroxylation of coumarin] (PMID 22486895)
- CYP2A13 protein results in increased hydroxylation of coumarin (PMID 22486895)
- menthofuran inhibits the reaction [CYP2A13 protein results in increased hydroxylation of coumarin] (PMID 22486895)
- Menthol inhibits the reaction [CYP2A13 protein results in increased hydroxylation of coumarin] (PMID 22486895)
- alpha-nicotyrine inhibits the reaction [CYP2A6 protein results in increased hydroxylation of coumarin] (PMID 22486895)
- CYP2A6 protein results in increased hydroxylation of coumarin (PMID 22486895)
- menthofuran inhibits the reaction [CYP2A6 protein results in increased hydroxylation of coumarin] (PMID 22486895)
- Menthol inhibits the reaction [CYP2A6 protein results in increased hydroxylation of coumarin] (PMID 22486895)
